# glycerophosphocholine cholinephosphodiesterase
EC 3.1.4.38
Class: Hydrolases > Acting on ester bonds > Phosphoric-diester hydrolases
Systematic name: sn-glycero-3-phosphocholine cholinephosphohydrolase
Also called: L-3-glycerylphosphinicocholine cholinephosphohydrolase

Reaction:
  sn-glycero-3-phosphocholine + H2O = glycerol + phosphocholine

Reactions in KEGG:
  sn-Glycero-3-phosphocholine + H2O <=> Glycerol + Choline phosphate (R02591)

Substrates:
  sn-glycero-3-phosphocholine; H2O

Products:
  glycerol; phosphocholine

Comment:
  No activity on sn-3-glycerophosphoethanolamine.

History:
  EC 3.1.4.38 created 1976

References:
  Abra RM and Quinn PJ. A novel pathway for phosphatidylcholine catabolism in rat brain homogenates. Biochim Biophys Acta 380:436-41 (1975) PMID:166661
